Relations of Homo sapiens SEC63 in PhosphoSitePlus, through Pathway Commons

SEC63 has its phosphorylation controlled by CSNK2A1 [PMID 18669648, 21983960, 23287549, 24275569, 27251275]; CSNK2B [PMID 18669648, 21983960, 23287549, 24275569, 27251275].